Molecular structure, posttranslational modifications, and protein–protein interactions of the Ski and SnoN proteins
Transcriptional cofactors Ski and SnoN are major regulators of the TGF-β/Smad signaling pathway in health and disease. Angeles C. Tecalco-Cruz, et al. Signal Transduct Target Ther. 2018;3:15. PMC5992185, F4

Molecular structure, posttranslational modifications, and protein–protein interactions of the Ski and SnoN proteins. a, b The domains that define the Ski and SnoN proteins include: Dachshund homology domain (DHD), SAND-like domain, and coiled-coil domain (CC). Both the Ski and SnoN proteins are regulated by PTMs, as catalyzed by several enzymes at specific residues that are indicated. Known regions of interaction with some partners for Ski and SnoN are indicated. c Several proteins are also partners for Ski and/or SnoN but the interacting domains are not identified. Kinases are shown in green, transcriptional coregulators in blue, transcription factors in red, and other proteins in black

Text mining of the figure suggests these Homo sapiens genes: AKT1, AKT2, SKI, AURKA, HDAC3, SIRT1, HDAC1, PRMT5, NF1, SMAD2, SMAD3, JUN, GATA1, SIX1, EYA3, FHL2, MECP2, HIPK2, GLI3, GLI2, SMAD4, PML, SATB2, TEAD2, TEAD1, TEAD3, TEAD4, RB1CC1, LATS2, PIAS1, SMURF2, ING2, LATS1
